Myo (Myosin)
Signalling relations curated in SPIKE. Organism: Homo sapiens.
Myosins  are a large superfamily of motor proteins that move along actin filaments, while hydrolyzing ATP. Most myosin molecules are composed of a head, neck, and tail domain. About 20 classes of myosin have been distinguished on the basis of the sequence of amino acids in their ATP-hydrolyzing motor domains. The different classes of myosin also differ in structure of their tail domains. Tail domains have various functions in different myosin classes, including dimerization and other protein-protein interactions. 

Family with members: MYOZ2, MYO1D, MYO5A, MYO19, MYO1E, MYOT, MYOM1, MYOM2, MYO1F, MYO15A, MYO5C, MYOZ1, MYO15B, MYO9A, MYO9B, MYO10, MYO5B, MYO6, MYO7A, MYO7B, MYO3A, MYOG, MYOD1, MYOC, MYO16, MYO3B, MYOCD, MYOZ3, MYO1C, MYO1A, MYO1B, MYO18A, MYO1H, MYO1G, MYO18B, MYOM3